Comprehensive Review of Uterine Fibroids: Developmental Origin, Pathogenesis, and Treatment
Comprehensive Review of Uterine Fibroids: Developmental Origin, Pathogenesis, and Treatment. Qiwei Yang, et al. Endocr Rev. 2022 Aug;43(4):678-719. PMC9277653, F4

Estrogen receptor-mediated signaling pathways in the myometrium. The biosynthesis of natural E2 occurs in the ovary downstream the actions of the LH and the FSH, which are regulated by the GnRH. E2 mediates its biological response through several pathways, which can be classified as genomic and nongenomic. There are 3 main mechanisms of genomic regulation mediated by ER. Firstly, in the classical pathway, E2 ligands passively enter the cells by diffusion. ERα and ERβ are localized in the cytosol and are attached to the chaperon Hsp90, which is released after binding with estrogen. The estrogen-bound receptors form dimers that enter the nucleus and bind to the ERE, specific DNA sequences of the promoters of target genes affecting their transcription. Secondly, the nonclassical pathway involves binding the E2-bound ER to TFs that are already bound to the DNA. The third mechanism is hormone-independent. The ER can regulate E2 responses by activating the signaling of growth factors via the phosphorylation of different serine (118/167) residues on the receptor. In addition to upregulating gene expression, E2 exerts its nongenomic rapid biological actions by interaction with membrane receptors. GPER, a membrane-integrated 7-transmembrane receptor, activates heterotrimeric G-proteins after binding with estrogen to elicit various nongenomic responses, such as calcium signaling, PKC, and cAMP/PKA pathways. Bound-membrane ERs (ERα, ERβ, ER36, and ER46) also activate cytosolic signalings, such as PI3K/Akt and MAPK. In addition, the activation of kinases results in the phosphorylation of specific transcription factors that regulate gene expression. EDCs are exogenous, manufactured chemicals, such as genistein, bisphenol A, and phthalates that mimic natural estrogen molecular and cellular responses, thereby altering the functions of the endocrine system. These chemicals are associated with the developmental origin of fibroids and their pathogenesis. Abbreviations: AC, adenylyl cyclase; AKT, protein kinase B; cAMP, cyclic AMP; CoA, coactivator; E2, estrogen; EDCs, endocrine-disrupting chemicals; EGFR, epidermal growth factor receptor; ER, estrogen receptor; ERE, estrogen-responsive elements; FSH, follicle-stimulating hormone; GnRH, gonadotropin-releasing hormone; GPER, G-protein coupled estrogen receptor 1; Hsp90, heat shock protein 90; IGFR, insulin-like growth factor 1 receptor; IP3, inositol trisphosphate; LH, luteinizing hormone; MAPK, mitogen-activated protein kinase; MEK, mitogen-activated protein kinase kinase; mER, membrane-bound estrogen receptor; mTOR, mammalian target of rapamycin; PI3K, phosphoinositol-3-kinase; PKA, protein kinase A; PKC, protein kinase; PLC, phospholipase C; Raf, Rapidly Accelerated Fibrosarcoma Kinase; Ras, Ras GTPase; TFs, transcription factors.

Automatic matches of the figure's words to Homo sapiens gene names (unchecked): ERG, TF, MTOR, EGF, EGFR
Automatic matches of the figure's words to Mus musculus gene names (unchecked): Erg, ac, ras, Src, Mtor, Egf, Egfr
